Text mining of the figure suggests these Homo sapiens genes: CMPK2, CXCL9, STX8, UEVLD

Caption: S. aureus pyrimidine metabolic pathway and the transcriptional activities of respective genes in the ΔthyA mutant. Upregulated genes are labeled in green, while unregulated genes are labeled in black. (I) Pyrimidine ribonucleotide biosynthesis pathway; (II) salvage pathways of nucleotides; (III) external sources of nucleosides. Gene identifier and gene names were reported according to S. aureus COL, accession number NC_002951.
Paper: Inactivation of thyA in Staphylococcus aureus Attenuates Virulence and Has a Strong Impact on Metabolism and Virulence Gene Expression. Andre Kriegeskorte, et al. mBio. 2014 Jul-Aug;5(4):e01447-14. PMC4128360, F4
Pathway figure: S. aureus pyrimidine metabolic pathway and the transcriptional activities of respective genes in the ΔthyA mutant
